Pathway: glycerophospholipid metabolism
Organism: Caldanaerobacter subterraneus subsp. tengcongensis (strain DSM 15242 / JCM 11007 / NBRC 100824 / MB4) (Thermoanaerobacter tengcongensis)

Class: Membrane lipid metabolism

Member: Glycerol-3-phosphate dehydrogenase [NAD(P)+], gene gpsA (TTE1617), UniProt Q8R9J3, EC 1.1.1.94
  dihydroxyacetone phosphate + NADH + H(+) => sn-glycerol 3-phosphate + NAD(+) [RHEA:11092]
  dihydroxyacetone phosphate + NADPH + H(+) => sn-glycerol 3-phosphate + NADP(+) [RHEA:11096]
  Location: Cytoplasm
  Function: Catalyzes the reduction of the glycolytic intermediate dihydroxyacetone phosphate (DHAP) to sn-glycerol 3-phosphate (G3P), the key precursor for phospholipid synthesis.
  Evidence for the pathway: by sequence model
